A KEGG ortholog group

Functional classification:
KEGG Orthology (KO) > Brite Hierarchies > Protein families: metabolism > Lipid biosynthesis proteins
KEGG Orthology (KO) > Brite Hierarchies > Protein families: metabolism > Polyketide biosynthesis proteins
Lipid biosynthesis proteins > Acyl-AMP ligase > Fatty acyl-AMP ligase (FAAL)
Polyketide biosynthesis proteins > Nonribosomal peptide synthetase (NRPS) > Nonlinear NRPS > Isonitrile lipopeptide synthase

The ortholog described above: medium/long-chain-fatty-acid---[acyl-carrier-protein] ligase FadD10
KEGG ortholog K12422
Symbol: fadD10
EC: 6.2.1.-

Genes in model organisms:
Mycobacterium tuberculosis H37Rv: fadD10

Cross-references:
COG: COG0318

References:
Harris NC et al. Biosynthesis of isonitrile lipopeptides by conserved nonribosomal peptide synthetase gene clusters in Actinobacteria. Proc Natl Acad Sci U S A 114:7025-7030 (2017) PMID:28634299
Liu Z et al. Structures of Mycobacterium tuberculosis FadD10 protein reveal a new type of adenylate-forming enzyme. J Biol Chem 288:18473-83 (2013) PMID:23625916
